# p18-Cdk6 complex

Organism: Mus musculus
Source: CORUM
Purification: pull down
Reference: PMID 7739547

Subunits (2):
- Cdkn2c (cyclin dependent kinase inhibitor 2C): Cyclin-dependent kinase 4 inhibitor C
- Cdk6 (cyclin dependent kinase 6): Cyclin-dependent kinase 6

Functions: mitotic cell cycle; regulation of cell cycle; protein binding; negative regulation of protein kinase activity; kinase inhibitor activity
